# KCNIP3 (potassium voltage-gated channel interacting protein 3)

Organism: Homo sapiens
Source: PhosphoSitePlus regulatory sites

Modified sites with a known effect (4):
- K26 sumoylation: LGHTPLSkKEGIKWQ | function: intracellular localization | process: transcription, inhibited | PMID 21070824
- S63 phosphorylation: APQGSDSsDSELELS | function: protein processing | note: Phosphorylation of calsenilin at Ser-63 inhibits cleavage of the molecule by caspase-3. | PMID 12837631
- K90 sumoylation: QAQTKFTkKELQSLY | function: intracellular localization | process: transcription, inhibited | PMID 21070824
- S95 phosphorylation: FTKKELQsLYRGFKN | function: intracellular localization | note: inhibits trafficking of Kv4.2 potassium channels to the plasma membrane | PMID 17102134

Protein type: Calcium-binding; Transcription factor
UniProt: Q9Y2W7
